Caption: The complex process of osteoclastogenesis in cancer is regulated by an interaction between bone, immune and cancer cells. Cancer cells promote this process in two ways: 1) indirectly, stimulating osteoblast to activate the RankL/Rank pathway (bone osteoclastogenesis) and deregulating immune cells activity against osteoclasts; 2) directly, stimulating osteoclastsogenesis by upregulation of IL-1, IL-6, PTHrP, GM-CSF. After cancer cells signals, immune system cells activate osteoclastogenesis by upregulation of TNFa, IL-1a, IL-1b, IL-7, IL-8, IL-23. Once activated, osteoclasts protect their growth with the inactivation of immune system by TGF-beta production. Bisphosphonates (i.e. Zoledronic Acid) inhibit osteoclast formation, recruitment and adhesion to bone shift the balance towards OPG production by osteoblasts and induce osteoclasts apoptosis. Denosumab is a fully human monoclonal antibody with anti-RANKL activity, thus inhibiting osteoclast activation by Rank receptor. Initial data evidenced a possible role in immune system preservation by B cell/T cell differentiation and dendritic cell survival.
Paper: Immune system and bone microenvironment: rationale for targeted cancer therapies. Antonio Gnoni, et al. Oncotarget. 2020 Jan 28;11(4):480-487. PMC6996902, F1
Pathway figure: Immune system and bone microenvironment: rationale for targeted cancer therapies
